Causal activity model. Organism: Homo sapiens.

1. protein binding, enabled by GP6 [physical interaction: PMID 28032533]
   input: TSPAN9 [PMID 28032533]

2. signaling receptor binding, enabled by TSPAN9 [physical interaction: PMID 28032533]
Other statements:
- GP6 (located in extracellular matrix) [direct assay: PMID 28032533]
- TSPAN9 (located in extracellular matrix) [direct assay: PMID 28032533]

Gene products: GP6, TSPAN9

Model: enabled by GP6 Hsap PMID:28032533